bisucaberin biosynthesis

Source: MetaCyc pathway diagram

Processes:
1. lys + H+ => cadaverine + CO2
   catalysed by: DesA; Ldc (inhibited by difluoromethylornithine, DL -α-difluoromethyllysine); LdcC (needs or is activated by PLP) (inhibited by pppGpp, ppGpp, spermidine, putrescine); lysine decarboxylase [chloroplast] (needs or is activated by Fe2+ [chloroplast], PLP [chloroplast]); CadA (needs or is activated by PLP) (inhibited by 6-aminohexanoate, ppGpp); L-lysine decarboxylase; BibA
2. O2 + cadaverine + A(H2) => N-hydroxycadaverine + H2O + A + H+
   catalysed by: DesB; BibB
3. N-hydroxycadaverine + succinyl-CoA => N-hydroxy-N-succinylcadaverine + coenzyme A
   catalysed by: BibC; DesC
4. 2 N-hydroxy-N-succinylcadaverine + ATP => pre-bisucaberin + H+ + diphosphate + AMP
   catalysed by: BibC
5. pre-bisucaberin + ATP => diphosphate + bisucaberin + AMP + H+
   catalysed by: BibC

Identifier: PWY-6381
